Possible Homo sapiens genes, matched automatically to the figure's text: APC, FGL1, LAG3, CD4, ADAM17, ADAM10

Caption: LAG-3 signaling pathway and its ligands in tumor immunity. LAG-3 is expressed on T cells and interacts with a variety of ligands to inhibit T cell activity and promote immune exhaustion. These ligands include MHC-II on antigen-presenting cells (APCs), FGL1 on cancer cells, LSECtin on hepatocytes, Galectin-3 on monocytes, and the recently identified TCR-CD3 complex. As shown, MHC-II binds to the extra loop of the D1 domain of LAG-3, whereas FGL1 binds to other part of D1. A large number of glycosylation sites is present on LAG-3, which is also the binding site of LSECtin and Galectin-3. Notably, the effect of LAG-3 on the TCR-CD3 complex is indirect, in which the KIEELE motif plays a key role in regulating TCR-CD3 function. In addition, LAG-3 can be hydrolyzed by ADAM10/17 to produce soluble LAG-3 (sLAG-3), which further regulates immune responses
Paper: Lymphocyte-activation gene 3 in cancer immunotherapy: function, prognostic biomarker and therapeutic potentials. Ke Ren, et al. Front Immunol. 2024;15(NA). PMC11628531, F1
Pathway figure: LAG-3 signaling pathway and its ligands in tumor immunity
